type VI secretion system protein ImpL
KEGG ortholog K11891
Symbol: impL, vasK, icmF

Pathways:
- Biofilm formation - Pseudomonas aeruginosa (map02025)
- Bacterial secretion system (map03070)

Functional classification:
- KEGG Orthology (KO) > Brite Hierarchies > Protein families: signaling and cellular processes > Secretion system
- Secretion system > Type VI secretion system > Imp/Vas secretion system core components

Genes in model organisms:
- Pseudomonas aeruginosa PAO1: icmF1, PA1669, PA2361

Cross-references:
- COG: COG3523
- TC: 3.A.23.1

References:
- Filloux A et al. The bacterial type VI secretion machine: yet another player for protein transport across membranes. Microbiology 154:1570-83 (2008) doi:10.1099/mic.0.2008/016840-0
- Coulthurst SJ. The Type VI secretion system - a widespread and versatile cell targeting system. Res Microbiol 164:640-54 (2013) doi:10.1016/j.resmic.2013.03.017
